Pathway: 2-deoxy-D-ribose 1-phosphate degradation
Organism: Geobacillus thermodenitrificans (strain NG80-2)

Class: Carbohydrate degradation

Sub-pathway: D-glyceraldehyde 3-phosphate and acetaldehyde from 2-deoxy-alpha-D-ribose 1-phosphate
Step 2 of 2: Deoxyribose-phosphate aldolase, gene deoC (GTNG_2435), UniProt A4IR26, EC 4.1.2.4
  2-deoxy-D-ribose 5-phosphate = D-glyceraldehyde 3-phosphate + acetaldehyde [RHEA:12821]
  Location: Cytoplasm
  Function: Catalyzes a reversible aldol reaction between acetaldehyde and D-glyceraldehyde 3-phosphate to generate 2-deoxy-D-ribose 5-phosphate.
  Evidence for the pathway: by sequence model
